Pathway figure: Proposed model of the mechanism underlying the expression and function of LINC00958 in TSCC cell proliferation
Paper: LINC00958 promotes the proliferation of TSCC via miR-211-5p/CENPK axis and activating the JAK/STAT3 signaling pathway. Bo Jia, et al. Cancer Cell Int. 2021;21:147. PMC7931557, F8
Automatic matches of the figure's words to Homo sapiens gene names (unchecked): AGO2, LINC00958, CENPK, CCNE1, CCND1
Automatic matches of the figure's words to Mus musculus gene names (unchecked): Ago2, Cenpk, Ccne1, Ccnd1, Myc
